Candidate Homo sapiens genes, from OCR of the figure and alias matching: TCFL5, PTPN5

Caption: Schematic representation of the difference in the mevalonate-based biosynthetic pathway in insects and nematodes (=Ecdysozoa) on one hand, and vertebrates on the other. The main difference is that Ecdysozoa cannot synthesize cholesterol on their own because they miss the key enzyme squalene synthase. Whether their common ancestor lost the coding gene or never had it remains a matter of discussion. Modified after De Loof et al. ().
Paper: Farnesol-Like Endogenous Sesquiterpenoids in Vertebrates: The Probable but Overlooked Functional “Inbrome” Anti-Aging Counterpart of Juvenile Hormone of Insects?. Arnold De Loof, et al. Front Endocrinol (Lausanne). 2014;5:222. PMC4285131, F1
Pathway figure: Schematic representation of the difference in the mevalonate-based biosynthetic pathway in insects and nematodes (=Ecdysozoa) on one hand, and vertebrates on the other
